MC4R-MGRN1 complex
Homo sapiens, CORUM

Human melanoma cells express 4 MGRN1 isoforms differing in the C-terminal exon 17 and in usage of exon 12. This exon contains nuclear localization signals. MGRN1 isoforms decreased MC1R and MC4R signaling to cAMP, without effect on beta(2)-adrenergic receptor. Inhibition was independent on receptor plasma membrane expression, ubiquitylation, internalization, or stability and occurred upstream of Galpha(s) binding to/activation of adenylyl cyclase. Overexpression of Galpha(s) abolished the inhibitory effect of MGRN1 and decreased co-immunoprecipitation with MCRs, suggesting competition between MGRN1 and Galpha(s) for binding to MCRs (PMID: 19737927).

Functions: melanocortin receptor activity; G protein-coupled receptor signaling pathway; G protein-coupled receptor signaling pathway, coupled to cyclic nucleotide second messenger; energy homeostasis
Cell line: HEK293T cells
Purification: coimmunoprecipitation
Reference: PMID 19737927

Subunits (2):
- MGRN1 (mahogunin ring finger 1): E3 ubiquitin-protein ligase MGRN1
- MC4R (melanocortin 4 receptor): Melanocortin receptor 4
